Organism: Escherichia coli K-12 MG1655
Source: ECMDB

Metabolites
2-Aminoacrylic acid; L-Cysteine

Pathway: sulfur metabolism (butanesulfonate/phenylacetaldehyde) (PW001012)